Regulon: HexR regulon
Organism: Burkholderia mallei ATCC 23344
Source: RegPrecise 3
Regulator type: Transcription factor
Regulation mode: repressor (activator)
Size: 6 genes in 3 operons
Method: comparative genomics reconstruction; positions are relative to the first gene's start codon
Biological process: Central carbohydrate metabolism
Effector: 2-keto-3-deoxy-6-phosphogluconate
Regulator family: RpiR
Regulator locus tag: BMA2447
Regulog: HexR - Burkholderia

Regulated operons:
Operon hexR
  Sites: TAGTAGAAAAACTACAT at -212 (score 5.5); TTGTAGATTTTCTACAA at -69 (score 6)
  hexR (BMA2447): Central carbohydrate metabolism transcription regulator HexR, RpiR family
Operon zwf-pgl-glk
  Site: TTGTAGTTAAACTACAA at -85 (score 5.7)
  zwf (BMA2130): Glucose-6-phosphate 1-dehydrogenase (EC 1.1.1.49)
  pgl (BMA2131): 6-phosphogluconolactonase (EC 3.1.1.31), eukaryotic type
  glk (BMA2132): Glucokinase (EC 2.7.1.2) / HTH-type transcriptional regulator HexR
Operon edd-eda
  Sites: TTGTAGAAAATCTACAA at -245 (score 6); ATGTAGTTTTTCTACTA at -102 (score 5.5)
  edd (BMA2446): Phosphogluconate dehydratase (EC 4.2.1.12)
  eda (BMA2445): 2-dehydro-3-deoxyphosphogluconate aldolase (EC 4.1.2.14)
